Organism: Roseobacter sp. MED193
Source: RegPrecise 3
Regulator type: Transcription factor
Regulation mode: repressor
Size: 4 genes in 1 operons
Method: comparative genomics reconstruction; positions are relative to the first gene's start codon

Regulated operons:
Operon bioB-bioF-bioD-bioA
  Sites: TTATAGATAA at -164 (score 4.8); TTATAGATGG at -132 (score 3.6); ATATCTATAA at -67 (score 4.1)
  bioB (MED193_07723): Biotin synthase (EC 2.8.1.6)
  bioF (MED193_07718): 8-amino-7-oxononanoate synthase (EC 2.3.1.47)
  bioD (MED193_07713): Dethiobiotin synthetase (EC 6.3.3.3)
  bioA (MED193_07708): Adenosylmethionine-8-amino-7-oxononanoate aminotransferase (EC 2.6.1.62)

Regulon: BioR regulon
Biological process: Biotin biosynthesis
Regulator family: GntR/Others
Regulog: BioR - Rhodobacterales
